Pathway figure: Model of VapA action on the late endocytic pathway
Paper: The Rhodococcus equi virulence protein VapA disrupts endolysosome function and stimulates lysosome biogenesis. Adam P. Rofe, et al. Microbiologyopen. 2017 Apr;6(2):e00416. PMC5387311, F8
Text mining of the figure suggests these Homo sapiens genes: VAPA, MAP1LC3A, TFEB, RAB7A

Caption: Model of VapA action on the late endocytic pathway. (a) In normal cells, late endosomes and/or autophagosomes fuse with lysosomes to form an endolysosome (EL) or an autolysosome (AL). The material delivered to the lysosome is then digested and the lysosome re‐forms from the EL/AL compartment. (b) VapA reduces the hydrolase activity in the EL/AL and material delivered to the lysosome accumulates. Lysosomes cannot be re‐formed from the perturbed EL/AL causing a loss of lysosomes. The lack of functional lysosomes is sensed by the cell and transcription factor EB (TFEB) signaling promotes lysosome biogenesis
